NAD biosynthesis from 2-amino-3-carboxymuconate semialdehyde (MetaCyc pathway; reactions matched in BKMS-react)

- NAD+ synthase (EC 6.3.1.5) [Escherichia coli K-12 nadE; Bacillus subtilis subsp. subtilis str. 168 nadE]; NAD+ synthase (glutamine-hydrolysing) (EC 6.3.5.1) [Homo sapiens NADSYN1; Mus musculus Nadsyn1; Saccharomyces cerevisiae S288C QNS1; Arabidopsis thaliana At1g55090]: ATP + deamido-NAD+ + L-glutamine + H2O = AMP + diphosphate + NAD+ + L-glutamate
   note: natural substrates, nucleotide
   ids: KEGG R00257; MetaCyc NAD-SYNTH-GLN-RXN; BRENDA BR147
- nicotinate-nucleotide diphosphorylase (carboxylating) (EC 2.4.2.19) [Homo sapiens QPRT; Mus musculus Qprt; Saccharomyces cerevisiae S288C BNA6; Escherichia coli K-12 nadC; Arabidopsis thaliana QPT; Bacillus subtilis subsp. subtilis str. 168 nadC]: beta-nicotinate D-ribonucleotide + diphosphate + CO2 = pyridine-2,3-dicarboxylate + 5-phospho-alpha-D-ribose 1-diphosphate
   note: natural substrates
   ids: KEGG R03348; MetaCyc QUINOPRIBOTRANS-RXN; SABIO-RK 3155; BRENDA BR47506
- nicotinamide-nucleotide adenylyltransferase (EC 2.7.7.1) [Homo sapiens NMNAT1, NMNAT2, NMNAT3; Mus musculus Nmnat1, Nmnat2, Nmnat3; Saccharomyces cerevisiae S288C NMA1, NMA2, POF1; Escherichia coli K-12 nadR; Arabidopsis thaliana NMNAT]; nicotinate-nucleotide adenylyltransferase (EC 2.7.7.18) [Homo sapiens NMNAT1, NMNAT2, NMNAT3; Mus musculus Nmnat1, Nmnat2, Nmnat3; Saccharomyces cerevisiae S288C NMA1, NMA2; Escherichia coli K-12 nadD; Arabidopsis thaliana NMNAT; Bacillus subtilis subsp. subtilis str. 168 nadD]: ATP + beta-nicotinate D-ribonucleotide = diphosphate + deamido-NAD+
   note: natural substrates
   ids: KEGG R03005; MetaCyc NICONUCADENYLYLTRAN-RXN; SABIO-RK 11646,2857; BRENDA BR47865
-  (EC SPONTANEOUS): Quinolinate + H2O <=> 2-Amino-3-carboxymuconate semialdehyde
   note: non-enzymatic; This is a non-enzymatic cyclization reaction; natural substrates
   ids: KEGG R04293; MetaCyc RXN-5721
Gene names in square brackets are Swiss-Prot proteins with that EC number.